A KEGG ortholog group

Pathways:
Quorum sensing (map02024)

Functional classification:
KEGG Orthology (KO) > Brite Hierarchies > Protein families: signaling and cellular processes > Transporters
Transporters > ABC transporters, prokaryotic type > Peptide and nickel transporters > Peptides/nickel transporter

This ortholog is peptide/nickel transport system ATP-binding protein.
KEGG ortholog K02032
Symbol: ddpF

Genes in model organisms:
Escherichia coli K-12 MG1655: ddpF
Bacillus subtilis subsp. subtilis 168: appF, ykfD

Cross-references:
COG: COG1124
TC: 3.A.1.5
